MNXR155343: Carbon-phosphorous lyase

Reaction: 5-phospho-?-D-ribose 1,2-cyclic phosphate (MNXM1094034) + methane (MNXM739586) = ?-D-ribose-1-methylphosphonate 5-phosphate (MNXM1094051)
Not balanced or not checked.
Compounds:
- 5-phospho-?-D-ribose 1,2-cyclic phosphate (MNXM1094034; biggM:prcp)
- methane (MNXM739586; chebi:16183), CH4, charge 0, SMILES [H]C([H])([H])[H]
- ?-D-ribose-1-methylphosphonate 5-phosphate (MNXM1094051; biggM:prpmn)

The same reaction in each source database:
- BiGG CPL (Carbon-phosphorous lyase): Methane + 5-phospho-?-D-ribose 1,2-cyclic phosphate = ?-D-ribose-1-methylphosphonate 5-phosphate
